iEC1372_W3110: Murein Recycling
Organism: Escherichia coli str. K-12 substr. W3110
38 reactions and 29 genes.
The model file names no subsystems; reactions are grouped by the subsystem or pathway that their identifiers have in BiGG, VMH, KEGG or MetaCyc, so a group may be only a fragment of its pathway.

1. D-alanine-D-alanine dipeptidase (ALAALAD), EC 3.4.13.22
   D-Alanyl-D-alanine + H2O => 2 D-Alanine  (cytosol)
   Genes: Y7U_RS07815
   Rhea 20662, 20664; KEGG R07651; MetaNetX MNXR95675

2. Murein L,D-endopeptidase (murein3px3p) (periplasm) (MLDEP1pp)
   H2O + Two disacharide linked murein units, tripeptide crosslinked tripeptide (A2pm->A2pm) (middle of chain) => Two linked disacharide tripeptide murein units (uncrosslinked, middle of chain)  (periplasm)
   MetaNetX MNXR143242

3. Murein lytic transglycosylase (murein3p3p) (periplasm) (MLTGY3pp)
   Two linked disacharide tripeptide murein units (uncrosslinked, middle of chain) => 2 N-Acetyl-D-glucosamine(anhydrous)N-Acetylmuramyl-tripeptide  (periplasm)
   Genes: emtA [Y7U_RS06220] or mltC [Y7U_RS15375] or Y7U_RS13330 or Y7U_RS22900 or mltA [Y7U_RS14615] or Y7U_RS14040
   MetaNetX MNXR143247

4. N-Acetyl-D-glucosamine(anhydrous)N-Acetylmuramyl-tripeptide amidase (periplasm) (AGM3PApp)
   N-Acetyl-D-glucosamine(anhydrous)N-Acetylmuramyl-tripeptide + H2O => L-alanine-D-glutamate-meso-2,6-diaminoheptanedioate + N-Acetyl-D-glucosamine(anhydrous)N-Acetylmuramic acid  (periplasm)
   Genes: Y7U_RS12740 or amiC [Y7U_RS14635] or Y7U_RS21695
   MetaNetX MNXR95543

5. Tripeptide (LalaDgluMdap) transport via ABC system (periplasm) (3PEPTabcpp)
   L-alanine-D-glutamate-meso-2,6-diaminoheptanedioate [periplasm] + ATP [cytosol] + H2O [cytosol] => L-alanine-D-glutamate-meso-2,6-diaminoheptanedioate [cytosol] + ADP [cytosol] + H+ [cytosol] + Phosphate [cytosol]
   Genes: Y7U_RS06980 and oppB [Y7U_RS06505] and Y7U_RS06510 and oppD [Y7U_RS06515] and Y7U_RS06520
   MetaNetX MNXR94970

6. UDP-N-acetylmuramate:L-alanyl-gamma-D-glutamyl-meso-diaminopimelate ligase (UM3PL)
   L-alanine-D-glutamate-meso-2,6-diaminoheptanedioate + ATP + UDP-N-acetylmuramate => ADP + H+ + Phosphate + UDP-N-acetylmuramoyl-L-alanyl-D-gamma-glutamyl-meso-2,6-diaminopimelate  (cytosol)
   Genes: Y7U_RS22015
   MetaNetX MNXR143440

7. L-alanyl-gamma-D-glutamyl-meso-diaminopimelate hydrolase (LADGMDH)
   L-alanine-D-glutamate-meso-2,6-diaminoheptanedioate + H2O => Meso-2,6-Diaminoheptanedioate + L-alanine-D-glutamate  (cytosol)
   Genes: Y7U_RS06955
   MetaNetX MNXR101002

8. L-alanyl-gamma-glutamate epimerase (ALAGLUE), EC 5.1.1.20
   L-alanine-D-glutamate <=> L-alanine-L-glutamate  (cytosol)
   Genes: Y7U_RS06950
   Rhea 28394, 28395; KEGG R10938; MetaNetX MNXR95690

9. L-alanyl-gamma-L-glutamate peptidase (LALGP), EC 3.4.13.18
   L-alanine-L-glutamate + H2O => L-Alanine + L-Glutamate  (cytosol)
   Genes: Y7U_RS01210
   Rhea 29336, 29337; MetaNetX MNXR101011

10. GlcNAc-anhMurNAc transport in via proton symport (periplasm) (AGMt2pp)
   N-Acetyl-D-glucosamine(anhydrous)N-Acetylmuramic acid [periplasm] + H+ [periplasm] => N-Acetyl-D-glucosamine(anhydrous)N-Acetylmuramic acid [cytosol] + H+ [cytosol]
   Genes: ampG [Y7U_RS02230]
   MetaNetX MNXR95555

11. N-Acetyl-D-glucosamine(anhydrous)N-Acetylmuramyl beta -1,4-N-acetylglucosaminidase (AGMH)
   N-Acetyl-D-glucosamine(anhydrous)N-Acetylmuramic acid + H2O => N-Acetyl-D-glucosamine + 1,6-anhydrous-N-Acetylmuramate  (cytosol)
   Genes: Y7U_RS05775
   MetaNetX MNXR95550

12. N-acetylglucosamine kinase (ACGAMK), EC 2.7.1.59
   N-Acetyl-D-glucosamine + ATP => N-Acetyl-D-glucosamine 6-phosphate + ADP + H+  (cytosol)
   Genes: Y7U_RS05835
   Rhea 17420, 17418; KEGG R01201; MetaNetX MNXR95249

13. 1,6-anhydrous-N-Acetylmuramate kinase (ANHMK)
   1,6-anhydrous-N-Acetylmuramate + ATP + H2O => N-acetylmuramate 6-phosphate + ADP + H+  (cytosol)
   Genes: anmK [Y7U_RS08600]
   MetaNetX MNXR95840

14. GlcNAc-anhMurNAc tripeptide transport in via proton symport (periplasm) (AGM3Pt2pp)
   N-Acetyl-D-glucosamine(anhydrous)N-Acetylmuramyl-tripeptide [periplasm] + H+ [periplasm] => N-Acetyl-D-glucosamine(anhydrous)N-Acetylmuramyl-tripeptide [cytosol] + H+ [cytosol]
   Genes: ampG [Y7U_RS02230]
   MetaNetX MNXR95545

15. N-Acetyl-D-glucosamine(anhydrous)N-Acetylmuramyl-tripeptide amidase (AGM3PA)
   N-Acetyl-D-glucosamine(anhydrous)N-Acetylmuramyl-tripeptide + H2O => L-alanine-D-glutamate-meso-2,6-diaminoheptanedioate + N-Acetyl-D-glucosamine(anhydrous)N-Acetylmuramic acid  (cytosol)
   Genes: Y7U_RS00560
   MetaNetX MNXR95543

16. N-Acetyl-D-glucosamine(anhydrous)N-Acetylmuramyl-tripeptide beta -1,4-N-acetylglucosaminidase (AGM3PH)
   N-Acetyl-D-glucosamine(anhydrous)N-Acetylmuramyl-tripeptide + H2O => N-Acetyl-D-glucosamine + 1,6-anhydrous-N-Acetylmuramyl-tripeptide  (cytosol)
   Genes: Y7U_RS05775
   MetaNetX MNXR95544

17. Anhydrous-N-Acetylmuramyl-tripeptide amidase (AM3PA)
   1,6-anhydrous-N-Acetylmuramyl-tripeptide + H2O => L-alanine-D-glutamate-meso-2,6-diaminoheptanedioate + 1,6-anhydrous-N-Acetylmuramate  (cytosol)
   Genes: Y7U_RS00560
   MetaNetX MNXR95792

18. Murein L,D-endopeptidase (murein5px3p) (periplasm) (MLDEP2pp)
   H2O + Two disacharide linked murein units, pentapeptide corsslinked tripeptide (A2pm->A2pm) (middle of chain) => Two linked disacharide pentapeptide and tripeptide murein units (uncrosslinked, middle of chain)  (periplasm)
   MetaNetX MNXR143243

19. Murein D,D-endopeptidase (murein4px4px4p) (periplasm) (MDDEP4pp)
   H2O + Three disacharide linked murein units (tetrapeptide crosslinked tetrapeptide (A2pm->D-ala) & tetrapeptide corsslinked tetrapeptide (A2pm->D-ala)) (middle of chain) => Three disacharide linked murein units (tetrapeptide crosslinked tetrapeptide (A2pm->D-ala), one uncrosslinked tetrapaptide) (middle of chain)  (periplasm)
   Genes: Y7U_RS16485 or mepA [Y7U_RS12190] or pbpG [Y7U_RS11150]
   MetaNetX MNXR143211

20. Murein lytic transglycosylase (murein4px4p4p) (periplasm) (MLTGY4pp)
   Three disacharide linked murein units (tetrapeptide crosslinked tetrapeptide (A2pm->D-ala), one uncrosslinked tetrapaptide) (middle of chain) => N-Acetyl-D-glucosamine(anhydrous)N-Acetylmuramyl-tetrapeptide + Two disacharide linked murein units, tetrapeptide corsslinked tetrapeptide (A2pm->D-ala) (middle of chain)  (periplasm)
   Genes: Y7U_RS14040 or emtA [Y7U_RS06220] or mltC [Y7U_RS15375] or Y7U_RS13330 or Y7U_RS22900 or mltA [Y7U_RS14615]
   MetaNetX MNXR143248

21. N-Acetyl-D-glucosamine(anhydrous)N-Acetylmuramyl-tetrapeptide L,D-carboxypeptidase (periplasmic) (AGM4PCPpp)
   N-Acetyl-D-glucosamine(anhydrous)N-Acetylmuramyl-tetrapeptide + H2O => D-Alanine + N-Acetyl-D-glucosamine(anhydrous)N-Acetylmuramyl-tripeptide  (periplasm)
   MetaNetX MNXR95547

22. GlcNAc-anhMurNAc tetrapeptide transport in via proton symport (periplasm) (AGM4Pt2pp)
   N-Acetyl-D-glucosamine(anhydrous)N-Acetylmuramyl-tetrapeptide [periplasm] + H+ [periplasm] => N-Acetyl-D-glucosamine(anhydrous)N-Acetylmuramyl-tetrapeptide [cytosol] + H+ [cytosol]
   Genes: ampG [Y7U_RS02230]
   MetaNetX MNXR95549

23. N-Acetyl-D-glucosamine(anhydrous)N-Acetylmuramyl-tetrapeptide L,D-carboxypeptidase (AGM4PCP)
   N-Acetyl-D-glucosamine(anhydrous)N-Acetylmuramyl-tetrapeptide + H2O => D-Alanine + N-Acetyl-D-glucosamine(anhydrous)N-Acetylmuramyl-tripeptide  (cytosol)
   Genes: ldcA [Y7U_RS06215]
   MetaNetX MNXR95547

24. N-Acetyl-D-glucosamine(anhydrous)N-Acetylmuramyl-tetrapeptide beta -1,4-N-acetylglucosaminidase (AGM4PH)
   N-Acetyl-D-glucosamine(anhydrous)N-Acetylmuramyl-tetrapeptide + H2O => N-Acetyl-D-glucosamine + 1,6-anhydrous-N-Acetylmuramyl-tetrapeptide  (cytosol)
   Genes: Y7U_RS05775
   MetaNetX MNXR95548

25. Anhydrous-N-Acetylmuramyl-tetrapeptide L,D-carboxypeptidase (AM4PCP)
   1,6-anhydrous-N-Acetylmuramyl-tetrapeptide + H2O => D-Alanine + 1,6-anhydrous-N-Acetylmuramyl-tripeptide  (cytosol)
   Genes: ldcA [Y7U_RS06215]
   MetaNetX MNXR95794

26. Anhydrous-N-Acetylmuramyl-tetrapeptide amidase (AM4PA)
   1,6-anhydrous-N-Acetylmuramyl-tetrapeptide + H2O => L-alanine-D-glutamate-meso-2,6-diaminoheptanedioate-D-alanine + 1,6-anhydrous-N-Acetylmuramate  (cytosol)
   Genes: Y7U_RS00560
   MetaNetX MNXR95793

27. Tetrapeptide L,D-carboxypeptidase (4PCP)
   L-alanine-D-glutamate-meso-2,6-diaminoheptanedioate-D-alanine + H2O => L-alanine-D-glutamate-meso-2,6-diaminoheptanedioate + D-Alanine  (cytosol)
   Genes: ldcA [Y7U_RS06215]
   MetaNetX MNXR95049

28. UDP-N-acetylmuramate:L-alanyl-gamma-D-glutamyl-meso-diaminopimelate-D-alanine ligase (UM4PL)
   L-alanine-D-glutamate-meso-2,6-diaminoheptanedioate-D-alanine + ATP + UDP-N-acetylmuramate => ADP + H+ + Phosphate + UDP-N-acetylmuramoyl-L-alanyl-D-gamma-glutamyl-meso-2,6-diaminopimelate-D-alanine  (cytosol)
   Genes: Y7U_RS22015
   MetaNetX MNXR143441

29. UDP-N-acetylmuramoyl-L-alanyl-D-gamma-glutamyl-meso-2,6-diaminopimelate-D-alanine L,D-carboxypeptidase (UM4PCP)
   H2O + UDP-N-acetylmuramoyl-L-alanyl-D-gamma-glutamyl-meso-2,6-diaminopimelate-D-alanine => D-Alanine + UDP-N-acetylmuramoyl-L-alanyl-D-gamma-glutamyl-meso-2,6-diaminopimelate  (cytosol)
   Genes: ldcA [Y7U_RS06215]
   MetaNetX MNXR105116

30. N-Acetyl-D-glucosamine(anhydrous)N-Acetylmuramyl-tetrapeptide amidase (AGM4PA)
   N-Acetyl-D-glucosamine(anhydrous)N-Acetylmuramyl-tetrapeptide + H2O => L-alanine-D-glutamate-meso-2,6-diaminoheptanedioate-D-alanine + N-Acetyl-D-glucosamine(anhydrous)N-Acetylmuramic acid  (cytosol)
   Genes: Y7U_RS00560
   MetaNetX MNXR95546

31. N-Acetyl-D-glucosamine(anhydrous)N-Acetylmuramyl-tetrapeptide amidase (periplasm) (AGM4PApp)
   N-Acetyl-D-glucosamine(anhydrous)N-Acetylmuramyl-tetrapeptide + H2O => L-alanine-D-glutamate-meso-2,6-diaminoheptanedioate-D-alanine + N-Acetyl-D-glucosamine(anhydrous)N-Acetylmuramic acid  (periplasm)
   Genes: Y7U_RS12740 or amiC [Y7U_RS14635] or Y7U_RS21695
   MetaNetX MNXR95546

32. Tetrapeptide L,D-carboxypeptidase (periplasm) (4PCPpp)
   L-alanine-D-glutamate-meso-2,6-diaminoheptanedioate-D-alanine + H2O => L-alanine-D-glutamate-meso-2,6-diaminoheptanedioate + D-Alanine  (periplasm)
   MetaNetX MNXR95049

33. Tetrapeptide (LalaDgluMdapDala) transport via ABC system (periplasm) (4PEPTabcpp)
   L-alanine-D-glutamate-meso-2,6-diaminoheptanedioate-D-alanine [periplasm] + ATP [cytosol] + H2O [cytosol] => L-alanine-D-glutamate-meso-2,6-diaminoheptanedioate-D-alanine [cytosol] + ADP [cytosol] + H+ [cytosol] + Phosphate [cytosol]
   Genes: Y7U_RS06500 and oppB [Y7U_RS06505] and Y7U_RS06510 and oppD [Y7U_RS06515] and Y7U_RS06520
   MetaNetX MNXR95050

34. Murein D,D-endopeptidase (murein4px4p) (periplasm) (MDDEP1pp)
   H2O + Two disacharide linked murein units, tetrapeptide corsslinked tetrapeptide (A2pm->D-ala) (middle of chain) => Two linked disacharide tetrapeptide murein units (uncrosslinked, middle of chain)  (periplasm)
   Genes: Y7U_RS16485 or mepA [Y7U_RS12190] or pbpG [Y7U_RS11150]
   MetaNetX MNXR143210

35. Murein lytic transglycosylase (murein4p4p) (periplasm) (MLTGY1pp)
   Two linked disacharide tetrapeptide murein units (uncrosslinked, middle of chain) => 2 N-Acetyl-D-glucosamine(anhydrous)N-Acetylmuramyl-tetrapeptide  (periplasm)
   Genes: Y7U_RS13330 or mltC [Y7U_RS15375] or Y7U_RS22900 or mltA [Y7U_RS14615] or Y7U_RS14040 or emtA [Y7U_RS06220]
   MetaNetX MNXR143245

36. Murein D,D-endopeptidase (murein3px4p) (periplasm) (MDDEP2pp)
   H2O + Two disacharide linked murein units, tripeptide crosslinked tetrapeptide (A2pm->D-ala) (middle of chain) => Two linked disacharide tetrapeptide and tripeptide murein units (uncrosslinked, middle of chain)  (periplasm)
   Genes: Y7U_RS16485 or mepA [Y7U_RS12190] or pbpG [Y7U_RS11150]
   MetaNetX MNXR101435

37. Murein lytic transglycosylase (murein4p3p) (periplasm) (MLTGY2pp)
   Two linked disacharide tetrapeptide and tripeptide murein units (uncrosslinked, middle of chain) => N-Acetyl-D-glucosamine(anhydrous)N-Acetylmuramyl-tripeptide + N-Acetyl-D-glucosamine(anhydrous)N-Acetylmuramyl-tetrapeptide  (periplasm)
   Genes: emtA [Y7U_RS06220] or Y7U_RS13330 or mltC [Y7U_RS15375] or Y7U_RS22900 or mltA [Y7U_RS14615] or Y7U_RS14040
   MetaNetX MNXR143246

38. Murein D,D-endopeptidase (murein5px4p) (periplasm) (MDDEP3pp)
   H2O + Two disacharide linked murein units, pentapeptide crosslinked tetrapeptide (A2pm->D-ala) (middle of chain) => Two linked disacharide pentapeptide and tetrapeptide murein units (uncrosslinked, middle of chain)  (periplasm)
   Genes: Y7U_RS16485 or mepA [Y7U_RS12190] or pbpG [Y7U_RS11150]
   MetaNetX MNXR101436